Enzyme: Transferred to 2.5.1.55
EC 4.1.2.16
Class: Lyases > Carbon-carbon lyases > Aldehyde-lyases

[Comment]
  Transferred entry: 2-dehydro-3-deoxy-phosphooctonate aldolase. Now EC 2.5.1.55, 3-deoxy-8-phosphooctulonate synthase

[History]
  EC 4.1.2.16 created 1965, deleted 2002
